ARF12 regulon
Arabidopsis thaliana, AGRIS AtRegNet

Regulator gene: AT1G34310, auxin response factor 12

Targets (1):
- PGSIP3 (AT4G33330), plant glycogenin-like starch initiation protein 3: direct, Taylor-Teeples et al. 2014, PMID 25533953
